# ST6GALNAC1, ST6 (alpha-N-acetyl-neuraminyl-2,3-beta-galactosyl-1,3)-N-acetylgalactosaminide alpha-2,6-sialyltransferase 1 (Macaca mulatta)

Lipid-related gene in the LIPID MAPS Proteome Database (LMP014916). Gene ID 707339. UniProt F6YRL1.

Alternate names: ST6 (alpha-N-acetyl-neuraminyl-2,3-beta-galactosyl-1,3)-N-acetylgalactosaminide alpha-2,6-sialyltransferase 1;
Map Location: chromosome:16
KEGG pathways: Metabolic pathways; Mucin type O-Glycan biosynthesis
GO function: alpha-N-acetylgalactosaminide alpha-2,6-sialyltransferase activity (IEA)
GO process: oligosaccharide biosynthetic process (IEA); protein glycosylation (IEA)
GO component: Golgi apparatus (IEA); integral component of membrane (IEA)
Domains: Glycosyl transferase, family 29